Dithionitrobenzoic Acid
Homo sapiens, Comparative Toxicogenomics Database, MeSH D004228

Interactions in context:
- [ALB protein binds to Docosahexaenoic Acids] inhibits the reaction [ALB protein results in increased reduction of Dithionitrobenzoic Acid] (PMID 25451573)
- [ALB protein binds to Eicosapentaenoic Acid] inhibits the reaction [ALB protein results in increased reduction of Dithionitrobenzoic Acid] (PMID 25451573)
- [ALB protein binds to Myristic Acid] promotes the reaction [ALB protein results in increased reduction of Dithionitrobenzoic Acid] (PMID 25451573)
- [ALB protein binds to Oleic Acid] promotes the reaction [ALB protein results in increased reduction of Dithionitrobenzoic Acid] (PMID 25451573)
- [ALB protein binds to Palmitic Acid] promotes the reaction [ALB protein results in increased reduction of Dithionitrobenzoic Acid] (PMID 25451573)
- [ALB protein binds to stearic acid] promotes the reaction [ALB protein results in increased reduction of Dithionitrobenzoic Acid] (PMID 25451573)
- [ALB protein modified form binds to Myristic Acid] which results in decreased reduction of Dithionitrobenzoic Acid (PMID 25451573)
- [ALB protein modified form binds to Oleic Acid] which results in decreased reduction of Dithionitrobenzoic Acid (PMID 25451573)
- [ALB protein modified form binds to Palmitic Acid] which results in decreased reduction of Dithionitrobenzoic Acid (PMID 25451573)
- [ALB protein modified form binds to stearic acid] which results in decreased reduction of Dithionitrobenzoic Acid (PMID 25451573)
- ALB protein results in increased reduction of Dithionitrobenzoic Acid (PMID 25451573)
- [Pyruvaldehyde results in increased oxidation of ALB protein] which results in decreased reduction of Dithionitrobenzoic Acid (PMID 25451573)
- MT3 protein polymorphism affects the metabolism of Dithionitrobenzoic Acid (PMID 14983064)
- TXNRD1 protein results in increased reduction of Dithionitrobenzoic Acid (PMID 21172426)
- TXNRD2 protein results in increased reduction of Dithionitrobenzoic Acid (PMID 21172426)

Effects on cell and tissue processes:
- Dithionitrobenzoic Acid results in increased negative regulation of cell population proliferation, in HEK293 Cells (PMID 29555536)
